RPL5P17 (Homo sapiens): relations recorded in Comparative Toxicogenomics Database

RPL5P17 is affected by sodium arsenite [PMID 34032870].